MNXR151452: L-fucose transport via proton symport

Reaction: PMF [side 1] + alpha-L-fucose [side 1] = PMF [side 2] + alpha-L-fucose [side 2]
Mass and charge balanced. Transport between compartments.

The same reaction in each source database:
- BiGG FUCt (L-fucose transport via proton symport): L-Fucose [cytosol] + H+ [cytosol] = L-Fucose [extracellular] + H+ [extracellular]
- BiGG FUCtpp (L-fucose transport via proton symport (periplasm)): L-Fucose [cytosol] + H+ [cytosol] = L-Fucose [periplasm] + H+ [periplasm]
- Rhea 29023: L-fucose(in) + H(+)(in) = L-fucose(out) + H(+)(out)
- ModelSEED rxn05691 (L-fucose transport via proton symport; FUCt; L-Fucose transport in via proton symport; Transport of L-fucose): H+ [outside] + L-Fucose [outside] = H+ [inside] + L-Fucose [inside]
- ModelSEED rxn08541 (L-fucose transport via proton symport (periplasm); FUCtpp; L-Fucose transport in via proton symport; L-fucose transport via proton symport; Transport of L-fucose): H+ [outside] + L-Fucose [outside] = H+ [inside] + L-Fucose [inside]
- ModelSEED rxn29075 (Transport of L-fucose; L-Fucose transport in via proton symport; L-fucose transport via proton symport; TRANS-RXN-20.cp): H+ [outside] + L-Fucose [outside] = H+ [inside] + L-Fucose [inside]
- ModelSEED rxn29558 (TRANS-RXNAVI-26524.ce.brachyexp.CPD-10329_CPD-10329): H+ [outside] + alpha-L-fucopyranose [outside] = H+ [inside] + alpha-L-fucopyranose [inside]
